Pathway figure: IRE1A, PERK, ATF6, TLR4, MT1R, GPCR, PDGFBR, EGFR, ER, AR and TNFA signaling pathway by melatonin (MLT) cancer cells
Paper: Melatonin combined with antineoplastic drugs or natural products for cancer treatment: An update. Cristina Trejo-Solís, et al. Curr Res Pharmacol Drug Discov. 2025;9(NA). PMC12670454, F1
Candidate Homo sapiens genes, from OCR of the figure and alias matching: EGFR, TLR4, FADD, BID, MYD88, IRAK4, IRAK1, AR, BAX, MDM2, TRAF6, TSC2, TSC1, BCL2, GSK3B, BAD, RHEB, MTOR, TFEB, CTNNB1, XBP1, TRAF2, ATF4, DNMT1, ATF6, PCNA, MT-CO2, CDH1, CDH2, CD44, ALG5, ULK2, ULK1, ATG12, ATG13, XIAP

Caption: Modulation of IRE1α, PERK, ATF6, TLR4, MT1R, GPCR, PDGFβR, EGFR, ER, AR and TNFα signaling pathway by melatonin (MLT) cancer cells. The activation of these proteins promotes signaling pathways that regulates the activity of MAPK (ERK1/2, JNK and P38), IKK complex, PKC, PKA, AKT, AMPK and mTOR, which transduce signals into the nucleus through the modulation of transcription factors such as ATF4 and ATF3, XBP1s, CHOP, ATF6p50, AP-1, NF-κB, TFEB, β-Catenin, HIF-1α, and C-Myc and in consequence the regulation in the expression of genes that are important for cell proliferation, survival, cell cycle progression, resistance to the cell death (autophagy and apoptosis), inflammation, metabolism, angiogenesis, migration and invasion. ER stress induces by redox and Ca2+ homeostasis imbalance as well as misfolded or unfolded proteins in the ER lumen, can induce cell death by apoptosis and autophagy under prolonged or severe ER stress through sensors such as IRE1α, PERK and ATF6 pathway and Ca2+, which had been regulated by MLT. Activated IRE1α forms a complex with TRAF2 and ASK1, which induces the activation of MKK4/7 with the subsequent activation of JNK. JNK promotes the inactivation of Bcl-2 by phosphorylation lead at the releases of Beclin-1 from Beclin-1/Bcl-2 complex, and in turn the association of Beclin-1 with Vps34, Vps15, and Atg-14L to promote autophagy. Also, JNK activates the apoptosis by phosphorylates at pro-apoptotic proteins such as BIM, Bax and Bad or induces the formation Bidt. In addition, JNK can up-regulate the expression of pro-apoptotic (Bax and puma) and autophagic (Beclin-1, LC3, Atg-5 and -7) genes via c-jun/AP-1 transactivation. Furthermore, IRE1α/TRAF2 activates the IKK complex the promotes the activation of NF-ĸB through the phosphorylation and inactivation of IĸBα an inhibitor of NF-ĸB. Concomitantly, IRE1α mediates the formation of XBP1s transcription factor by a splicing of XBP1 mRNA. Also, XBP1s promotes the transcription of Beclin-1, Atg-5 and CHOP a transcription factor that regulates the positive transcription of Atg5, DR5, Bim, and ERO1α, and down-regulates the genic expression of Bcl-2 inducing the cell death. Activated PERK mediated the phosphorylation of elF2α, which promotes its inactivation and in turn an increase of ATF4 transcriptional factor and a decrease in the IĸBα synthesis. ATF4 transcriptionally induces CHOP, Atg-12, noxa, Bim and GADD34. GADD34 is activated by dephosphorylation at elF2α inducing the translation. ATF6 is translocated to the Golgi apparatus, whereas it is activated (ATF6p50) by S1P and S2P. ATF6p50 indirectly regulates apoptosis and autophagy by to transcribe at XBP1s and CHOP. For other hand, Ca2+ released from ER through the activation of IP3R via IP3 lead at the activation of LKB and CAMKKβ, which activates at AMPK and this kinase inactive at mTOR through TSC 1/2. mTOR inhibits the process of initiation of the autophagy via the inactivation of the ULK1 complex. Furthermore, the Ca2+ cytosolic activates DAPK, which induces Beclin-1 phosphorylation and in turn its dissociation of Bcl-2. Also, Ca2+ and DAG activates to PKC and subsequently promotes the inactivation of NF-ĸB and the exclusion of the androgen receptor (AR) from nucleus to cytoplasm. AR can be activated by DHT, which induces the release of AR from chaperons and in turn its nuclear translocation. Similarly, E2 can activate at ER by promoting its release of chaperons. MLT can bind to AR and ER inducing its inactivation. In addition, TLR4 leads to the recruitment of TIRAP, which promotes adaptor molecules to bind the receptor complex, then MyD88/IRAK1/4/TRAF6/TAK1 signaling induces the activation of MAPK (ERK1/2, p38, and JNK) and IKK and in turn the modulation of transcriptional factors such as AP-1, NF-ĸB and CREB. TLR4, also recruitment of PI3K, thus PI3K activates to AKT and AKT promotes the nuclear translocation of β-Catenin, HIF1 and C-Myc through the inactivation of GSK3 and TSC1/2, respectively. AKT inhibits TFEB by phosphorylation and at p53 by mdm2. In addition, MLT receptor1 (MT1R) induces the PI3K/AKT/mTOR via protein Gβϒ as well as Gαs/AC/AMPc/PKA, whereas PKA inhibits at NF-ĸB and CREB. GPCR, also induced by MLT, promotes the activity of PKC through Gαq/PLC, which hydrolyzes PIP3 to generate DAG and Ca2+. TRKs (PDGFβR, EGFR and HER) inhibited by MLT induces the PI3K/Akt/mTOR and RAF/MEK/ERK signaling, thus ERK transactivate at c-jun/AP-1. FASR induces by MLT activates recruit at adaptor protein FADD, which stimulates the auto-activation of initiation caspases including −8 and-10, which induces the activation of effector caspases such as −3 and −7. Caspases-3 and-7 induce the cleavage of PARP, lamins and ICAD, essential proteins by cell survival. Caspase-8 hydrolyzes at the pro-apoptotic protein Bid generates a tBid, which induces its oligomerization and translocation of Bax to mitochondria and in consequence the release of Cyt c and Smac from mitochondria to cytosol. Cyt c induces the activation of caspase-9. P53, also modulates the cell death by regulates transcriptionally pro-apoptotic and autophagic genes like LKB1, ULK1/2, Atg-4, Atg-7, Atg-10, Bax, puma and noxa. Furthermore, p53 directly binds at anti-apoptotic protein Bcl-2 and stimulates the apoptosis. Additionally, the MLT modulates epigenetic modification. Abbreviations: 5′-AMP-activated protein kinase (AMPK), activator protein 1 (AP1); Apoptotic protease activating factor (Apaf); Apoptosis signal-regulating kinase 1 (ASK1); Activating transcription factor 6 (ATF6); Autophagy-related genes (Atg); protein kinase B (AKT); Diacylglycero (DAG); Calmodulin-dependent kinase kinase β (CaMKKβ); carboxylesterase 1 (CES1); Cyclin-dependent kinases (CDKs); CCAAT enhancer-binding protein (C/EBP) homologous protein (CHOP); Cluster of differentiation 44 (CD44), Cellular Inhibitors of Apoptosis (cIAPs); Cyclooxygenase-2 (COX-2); Cyclic-AMP-responsive-element-binding protein (CREB); Cytochrome c (Cyt c); Damage-associated Molecular Patterns (DAMPs), Death-associated protein kinase 2 (DAPK2); DNA methyltransferases (DNMT1); Death receptor 4/5(DR4/5); Epidermal growth factor receptor (EGFR); Eukaryotic initiation factor 2 Alpha (eIF2α); Endoplasmic reticulum (ER); Epithelial-mesenchymal transition (EMT); Estrogen receptor (ER); Extracellular-signal-regulated kinase (ERK); Fas-associated death domain (FADD); Fas ligand (FASL); Growth arrest and DNA damage protein (GADD34); G protein coupled receptors (GPCRs); glucose-regulated protein 75 (Grp75; also known as binding immunoglobulin protein (BiP)); Glycogen synthase kinase 3-beta (GSK3β); Hypoxia inducible factor 1 (HIF1); Heat shock protein chaperon (Hsp), Inhibitor of caspase activated DNase (ICAD); inositol-1,4,5-triphosphate (IP3), Interleukin-6 (IL-6); Interleukin 2 receptor (IL-2R); Inositol triphosphate receptor (IP3R); Inositol requiring enzyme 1α (IRE1α); c-jun N-terminal kinases (JNK); Microtubule-associated protein light chain-II (LC3-II); Mitogen-activated protein kinases (MAPK); Mitogen-activated protein kinase (MEK); Matrix metalloproteinase-9 (MPP); MLT 1 receptor (MT1R); mammalian target of rapamycin (mTOR); nuclear factor kappa-light-chain-enhancer of activated B cells (NF-ĸB); Nitric oxide synthetase (NOS); Platelet-derived growth factor receptor (PDGR); Poly (ADP-ribose) polymerase (PARP); Proliferating cell nuclear antigen (PCNA); death protein-ligand1 (PDL-1); phosphoinositide 3-kinase (PI3K); Protein kinase A (PKA); Protein kinase C (PKC); Protein kinase RNA-like endoplasmic reticulum kinase (PERK); Prostate Specific Antigen (PSA); Ras homolog enriched in brain (Rheb); Reactive oxygen species (ROS); site1 and site2 proteases (S1P and S2P); Transforming growth factor-β-activating kinase 1 (TAK1); Toll-like receptor 4 (TLR4); tyrosine kinase receptors (TKRs); Tumour necrosis factorα (TNFα); Tumor Necrosis Factor receptors (TNFR); Tumour necrosis factor (TNF)-receptor associated receptor 2, 6 (TRAF2, 6); Tuberous sclerosis complex (TSC ½); Unc-51-like kinase 1 and 2 (ULK1/2); urokinase plasminogen activator (uPA), Voltage-dependent anion channel (VDAC); Vascular endothelial growth factor (VEGF); Spliced X-box binding protein 1 (xbp1); X-linked IAP (XIAPs), E-box-binding homeobox (ZEB)
